YHR213W-A (SGD:S000028651)
Organism: Saccharomyces cerevisiae S288C
Type: Gene Ontology causal activity model

Annotated activities:
- YHR213W-A has no recorded biological process [no data found: GO_REF:0000015]
- YHR213W-A has no recorded molecular function [no data found: GO_REF:0000015]
Other statements:
- YHR213W-A (active in cytosol) [direct assay: PMID 40704575]